Arsenic (part 39 of 41)
Homo sapiens, Comparative Toxicogenomics Database, MeSH D001151

- [sodium arsenite results in increased abundance of Arsenic] which affects cellular iron ion homeostasis, in Kidney, Cell Line, Transformed (PMID 37879473)
- [[sodium arsenite results in increased abundance of Arsenic] which affects cellular iron ion homeostasis] which results in increased abundance of Iron, in Kidney, Cell Line, Transformed (PMID 37879473)
- Arsenic inhibits the reaction [Arsenic results in increased cellular metabolic process], in Caco-2 Cells (PMID 36861143)
- Arsenic promotes the reaction [Palmitic Acid results in decreased cellular metabolic process], in Hep G2 Cells (PMID 33736254)
- Arsenic promotes the reaction [Panobinostat results in decreased cellular metabolic process], in Caco-2 Cells (PMID 36861143)
- Arsenic promotes the reaction [WT161 results in decreased cellular metabolic process], in Caco-2 Cells (PMID 36861143)
- Arsenic results in decreased cellular metabolic process, in Hep G2 Cells (PMID 31739468, 33736254)
- Arsenic results in decreased cellular metabolic process, in A549 Cells (PMID 34998823)
- Arsenic results in decreased cellular metabolic process, in Lymphocytes, Cells, Cultured (PMID 32735129)
- Arsenic results in decreased cellular metabolic process, in Bronchi, Epithelial Cells, Cell Line, Transformed (PMID 38723480)
- Arsenic results in increased cellular metabolic process, in Caco-2 Cells (PMID 36861143)
- [arsenic trichloride results in increased abundance of Arsenic] promotes the reaction [Copper results in decreased cellular metabolic process], in Hepatocytes, Cells, Cultured (PMID 35809665)
- [arsenic trichloride results in increased abundance of Arsenic] promotes the reaction [Copper results in decreased cellular metabolic process], in Liver, Cell Line, Tumor (PMID 35809665)
- [arsenic trichloride results in increased abundance of Arsenic] which results in decreased cellular metabolic process, in Liver, Cell Line, Tumor (PMID 35809665)
- [arsenic trichloride results in increased abundance of Arsenic] which results in decreased cellular metabolic process, in Hepatocytes, Cells, Cultured (PMID 35809665)
- [Copper co-treated with 3-(indol-3-yl)propionic acid co-treated with [arsenic trichloride results in increased abundance of Arsenic]] results in decreased cellular metabolic process, in Liver, Cell Line, Tumor (PMID 35809665)
- [Copper co-treated with Penicillamine co-treated with [arsenic trichloride results in increased abundance of Arsenic]] results in decreased cellular metabolic process, in Liver, Cell Line, Tumor (PMID 35809665)
- ferrostatin-1 affects the reaction [[sodium arsenite results in increased abundance of Arsenic] which affects cellular metabolic process], in Kidney, Cell Line, Transformed (PMID 37879473)
- FTO protein affects the reaction [Arsenic results in decreased cellular metabolic process], in A549 Cells (PMID 34998823)
- HTRA1 protein inhibits the reaction [Arsenic results in increased cellular metabolic process], in Caco-2 Cells (PMID 36861143)
- Iron promotes the reaction [Arsenic results in decreased cellular metabolic process], in Hep G2 Cells (PMID 31739468)
- NFE2L1 protein alternative form inhibits the reaction [[sodium arsenite results in increased abundance of Arsenic] which results in decreased cellular metabolic process], in HaCaT Cells (PMID 32188015)
- Palmitic Acid promotes the reaction [Arsenic results in decreased cellular metabolic process], in Hep G2 Cells (PMID 33736254)
- salvianolic acid A affects the reaction [[sodium arsenite results in increased abundance of Arsenic] which affects cellular metabolic process], in Kidney, Cell Line, Transformed (PMID 37879473)
- [sodium arsenite results in increased abundance of Arsenic] which affects cellular metabolic process, in Kidney, Cell Line, Transformed (PMID 37879473)
- [[sodium arsenite results in increased abundance of Arsenic] which co-treated with Genistein] results in decreased cellular metabolic process, in Urothelium, Epithelial Cells, Cell Line, Transformed (PMID 33396024)
- [sodium arsenite results in increased abundance of Arsenic] which results in decreased cellular metabolic process, in A549 Cells (PMID 32930475)
- [sodium arsenite results in increased abundance of Arsenic] which results in decreased cellular metabolic process, in HaCaT Cells (PMID 32031413, 32188015)
- [sodium arsenite results in increased abundance of Arsenic] which results in decreased cellular metabolic process, in Human Umbilical Vein Endothelial Cells (PMID 36669534)
- [sodium arsenite results in increased abundance of Arsenic] which results in decreased cellular metabolic process, in Neurons, Cell Line, Tumor (PMID 38056122)
- YTHDF2 protein affects the reaction [FTO protein affects the reaction [Arsenic results in decreased cellular metabolic process]], in A549 Cells (PMID 34998823)
- Arsenic affects cellular response to arsenic-containing substance, in Urine (PMID 24239724)
- Arsenic affects cellular response to arsenic-containing substance (PMID 23070617)
- Arsenic results in increased cellular response to arsenic-containing substance, in Urine (PMID 27056082)
- [Arsenic results in increased expression of AQP9 mRNA] which results in increased cellular response to arsenic-containing substance, in Placenta (PMID 28615018)
- Arsenic affects cellular response to DNA damage stimulus, in Cells (PMID 20547570)
- Arsenic results in increased cellular response to DNA damage stimulus, in Prostate, Cell Line (PMID 23301828)
- BIX 01294 inhibits the reaction [[sodium arsenite results in increased abundance of Arsenic] which results in increased cellular response to DNA damage stimulus], in HaCaT Cells (PMID 33378118)
- EHMT2 protein promotes the reaction [[sodium arsenite results in increased abundance of Arsenic] which results in increased cellular response to DNA damage stimulus], in HaCaT Cells (PMID 33378118)
- Ginkgo biloba extract inhibits the reaction [[sodium arsenite results in increased abundance of Arsenic] which results in increased cellular response to DNA damage stimulus], in HaCaT Cells (PMID 33378118)
- [sodium arsenite results in increased abundance of Arsenic] which results in increased cellular response to DNA damage stimulus, in HaCaT Cells (PMID 32031413, 33378118)
- trichostatin A inhibits the reaction [[sodium arsenite results in increased abundance of Arsenic] which results in increased cellular response to DNA damage stimulus], in HaCaT Cells (PMID 32031413)
- Arsenic affects cellular response to oxidative stress, in Fetal Blood (PMID 20940111)
- [Arsenic affects cellular response to oxidative stress] which results in increased expression of IFNG protein, in Fetal Blood (PMID 20940111)
- [Arsenic affects cellular response to oxidative stress] which results in increased expression of IL1B protein, in Fetal Blood (PMID 20940111)
- [Arsenic affects cellular response to oxidative stress] which results in increased expression of TNF protein, in Fetal Blood (PMID 20940111)
- [[Arsenic affects cellular response to oxidative stress] which results in increased interleukin-1 beta production] which results in increased secretion of IL1B protein, in Fetal Blood (PMID 20940111)
- [Arsenic affects cellular response to oxidative stress] which results in increased positive regulation of tumor necrosis factor production, in Fetal Blood (PMID 20940111)
- [[Arsenic affects cellular response to oxidative stress] which results in increased positive regulation of tumor necrosis factor production] which results in increased secretion of TNF protein, in Fetal Blood (PMID 20940111)
- [[Arsenic affects cellular response to oxidative stress] which results in increased positive regulation of type II interferon production] which results in increased secretion of IFNG protein, in Fetal Blood (PMID 20940111)
- [Calcitriol results in decreased cellular response to sodium arsenite] which results in decreased abundance of Arsenic, in HaCaT Cells, Intracellular Space (PMID 36504884)
- Arsenic results in decreased cognition, in Brain (PMID 17450237, 17805430)
- Arsenic results in decreased cognition (PMID 26968381)
- [Arsenic results in increased abundance of Arsenicals] which results in decreased cognition (PMID 37787746)
- [Arsenic results in increased abundance of monomethylarsonic acid] which results in decreased cognition (PMID 37787746)
- [[Cadmium Chloride results in increased abundance of Cadmium] co-treated with [Mercuric Chloride results in increased abundance of Mercury]] promotes the reaction [[sodium arsenite results in increased abundance of Arsenic] which results in increased cysteine-type endopeptidase activity], in Hep G2 Cells (PMID 33497711)
- [sodium arsenite results in increased abundance of Arsenic] which results in increased cysteine-type endopeptidase activity, in Hep G2 Cells (PMID 33497711)
- APOBEC3B protein affects the reaction [Arsenic results in increased cytidine deaminase activity], in A549 Cells (PMID 34998823)
- APOBEC3B protein affects the reaction [FTO protein affects the reaction [Arsenic results in increased cytidine deaminase activity]], in A549 Cells (PMID 34998823)
- Arsenic results in increased cytidine deaminase activity, in A549 Cells (PMID 34998823)
- FTO protein affects the reaction [Arsenic results in increased cytidine deaminase activity], in A549 Cells (PMID 34998823)
- YTHDF2 protein affects the reaction [FTO protein affects the reaction [Arsenic results in increased cytidine deaminase activity]], in A549 Cells (PMID 34998823)
- [[[Coal results in increased abundance of Arsenic] which results in increased expression of MIR191 mRNA] which affects cytokine production involved in inflammatory response] which results in decreased expression of IL2 protein, in Plasma (PMID 31775542)
- [[[Coal results in increased abundance of Arsenic] which results in increased expression of MIR191 mRNA] which affects cytokine production involved in inflammatory response] which results in increased expression of IL6 protein, in Plasma (PMID 31775542)
- [[[Coal results in increased abundance of Arsenic] which results in increased expression of MIR191 mRNA] which affects cytokine production involved in inflammatory response] which results in increased expression of TGFB1 protein, in Plasma (PMID 31775542)
- [sodium arsenite results in increased abundance of Arsenic] inhibits the reaction [Tetradecanoylphorbol Acetate results in increased defense response to bacterium], in Neutrophils (PMID 33063558)
- Arsenic results in increased detection of oxidative stress, in Urine (PMID 24936443)
- Arsenic results in increased detection of oxidative stress, in Bronchi, Epithelial Cells, Cell Line, Transformed (PMID 38723480)
- Arsenic results in increased detection of oxidative stress, in Bronchi, Epithelial Cells, Cell Line, Transformed, Mitochondria (PMID 38723480)
- [Arsenic results in increased detection of oxidative stress] which results in increased abundance of Reactive Oxygen Species, in Bronchi, Epithelial Cells, Cell Line, Transformed (PMID 38723480)
- [Arsenic results in increased detection of oxidative stress] which results in increased abundance of Superoxides, in Bronchi, Epithelial Cells, Cell Line, Transformed, Mitochondria (PMID 38723480)
- [Arsenic results in increased detection of oxidative stress] which results in increased DNA catabolic process, endonucleolytic, in Bronchi, Epithelial Cells, Cell Line, Transformed (PMID 38723480)
- FTO protein inhibits the reaction [[Arsenic results in increased detection of oxidative stress] which results in increased abundance of Reactive Oxygen Species], in Bronchi, Epithelial Cells, Cell Line, Transformed (PMID 38723480)
- FTO protein inhibits the reaction [[Arsenic results in increased detection of oxidative stress] which results in increased abundance of Superoxides], in Bronchi, Epithelial Cells, Cell Line, Transformed, Mitochondria (PMID 38723480)
- FTO protein inhibits the reaction [[Arsenic results in increased detection of oxidative stress] which results in increased DNA catabolic process, endonucleolytic], in Bronchi, Epithelial Cells, Cell Line, Transformed (PMID 38723480)
- IGF2BP3 protein affects the reaction [[Arsenic results in increased detection of oxidative stress] which results in increased abundance of Superoxides], in Bronchi, Epithelial Cells, Cell Line, Transformed, Mitochondria (PMID 38723480)
- ML-792 inhibits the reaction [[Arsenic results in increased detection of oxidative stress] which results in increased abundance of Reactive Oxygen Species], in Bronchi, Epithelial Cells, Cell Line, Transformed (PMID 38723480)
- ML-792 inhibits the reaction [[Arsenic results in increased detection of oxidative stress] which results in increased abundance of Superoxides], in Bronchi, Epithelial Cells, Cell Line, Transformed, Mitochondria (PMID 38723480)
- ML-792 inhibits the reaction [[Arsenic results in increased detection of oxidative stress] which results in increased DNA catabolic process, endonucleolytic], in Bronchi, Epithelial Cells, Cell Line, Transformed (PMID 38723480)
- ML-792 promotes the reaction [FTO protein inhibits the reaction [[Arsenic results in increased detection of oxidative stress] which results in increased abundance of Reactive Oxygen Species]], in Bronchi, Epithelial Cells, Cell Line, Transformed (PMID 38723480)
- ML-792 promotes the reaction [FTO protein inhibits the reaction [[Arsenic results in increased detection of oxidative stress] which results in increased abundance of Superoxides]], in Bronchi, Epithelial Cells, Cell Line, Transformed, Mitochondria (PMID 38723480)
- SENP1 protein affects the reaction [[Arsenic results in increased detection of oxidative stress] which results in increased abundance of Superoxides], in Bronchi, Epithelial Cells, Cell Line, Transformed, Mitochondria (PMID 38723480)
- SENP6 protein affects the reaction [[Arsenic results in increased detection of oxidative stress] which results in increased abundance of Superoxides], in Bronchi, Epithelial Cells, Cell Line, Transformed, Mitochondria (PMID 38723480)
- Arsenic affects detoxification of arsenic-containing substance (PMID 23070617)
- Arsenic results in increased detoxification of arsenic-containing substance, in Urine (PMID 27056082)
- [AS3MT gene polymorphism affects the susceptibility to Arsenic] which affects detoxification of arsenic-containing substance, in Urine (PMID 24845704)
- [[AS3MT gene polymorphism affects the susceptibility to Arsenic] which affects detoxification of arsenic-containing substance] which affects the abundance of Cacodylic Acid, in Urine (PMID 24845704)
- [[AS3MT gene polymorphism affects the susceptibility to Arsenic] which affects detoxification of arsenic-containing substance] which affects the abundance of monomethylarsonic acid, in Urine (PMID 24845704)
- [Arsenic affects the expression of ORMDL1 mRNA] which results in decreased developmental growth, in Body Regions (PMID 35646058)
- Arsenic results in decreased developmental growth, in Body Regions (PMID 35646058)
- Arsenic results in decreased DNA biosynthetic process, in Blood (PMID 17450239)
- APOBEC3B protein affects the reaction [[UNG protein affects the susceptibility to Arsenic] which affects DNA catabolic process], in A549 Cells (PMID 34998823)
- Arsenic results in increased DNA catabolic process, in Hep G2 Cells (PMID 35821281)
- [Arsenic results in increased DNA catabolic process] which results in increased expression of H2AX protein, in Hep G2 Cells (PMID 35821281)
- HMOX1 protein affects the reaction [[Arsenic results in increased DNA catabolic process] which results in increased expression of H2AX protein], in Hep G2 Cells (PMID 35821281)
- P5091 promotes the reaction [[Arsenic results in increased DNA catabolic process] which results in increased expression of H2AX protein], in Hep G2 Cells (PMID 35821281)
- [UNG protein affects the susceptibility to Arsenic] which affects DNA catabolic process, in A549 Cells (PMID 34998823)
- USP7 protein affects the reaction [[Arsenic results in increased DNA catabolic process] which results in increased expression of H2AX protein], in Hep G2 Cells (PMID 35821281)
- 3-(indol-3-yl)propionic acid inhibits the reaction [[Copper co-treated with [arsenic trichloride results in increased abundance of Arsenic]] results in increased DNA catabolic process, endonucleolytic], in Liver, Cell Line, Tumor (PMID 35809665)
- Arsenic results in increased DNA catabolic process, endonucleolytic, in Bronchi, Epithelial Cells, Cell Line, Transformed (PMID 38723480)
- [arsenic trichloride results in increased abundance of Arsenic] which results in increased DNA catabolic process, endonucleolytic, in Liver, Cell Line, Tumor (PMID 35809665)
- [arsenic trichloride results in increased abundance of Arsenic] which results in increased DNA catabolic process, endonucleolytic, in Hepatocytes, Cells, Cultured (PMID 35809665)
- [Copper co-treated with [arsenic trichloride results in increased abundance of Arsenic]] results in increased DNA catabolic process, endonucleolytic, in Liver, Cell Line, Tumor (PMID 35809665)
- [Copper co-treated with [arsenic trichloride results in increased abundance of Arsenic]] results in increased DNA catabolic process, endonucleolytic, in Hepatocytes, Cells, Cultured (PMID 35809665)
- [sodium arsenite results in increased abundance of Arsenic] which results in increased DNA catabolic process, endonucleolytic, in HaCaT Cells (PMID 35513056)
- [sodium arsenite results in increased abundance of Arsenic] which results in increased DNA catabolic process, endonucleolytic, in Foreskin, Keratinocytes, Cell Line, Transformed (PMID 35513056)
- Arsenic results in increased DNA hypermethylation, in Blood, Leukocytes (PMID 25598836)
- Arsenic results in increased DNA hypomethylation, in Blood, Leukocytes, Chromosomes (PMID 28270149)
- Arsenic affects DNA methylation, in Placenta (PMID 26771251)
- Arsenic results in decreased DNA methylation, in Blood (PMID 29940200)
- [GSTO1 gene polymorphism affects the susceptibility to Arsenic] which affects DNA methylation, in Leukocytes, Mononuclear (PMID 28436716)
- Arsenic affects DNA methylation involved in embryo development, in Fetal Blood, Leukocytes (PMID 24525453)
- Arsenic affects DNA methylation on cytosine within a CG sequence, in Fetal Blood, Leukocytes (PMID 25304211)
- Arsenic affects DNA methylation on cytosine within a CG sequence, in Placenta (PMID 26771251)
- Arsenic affects DNA methylation on cytosine within a CG sequence, in Blood (PMID 23073540, 31135185)
- Arsenic affects DNA methylation on cytosine within a CG sequence, in Leukocytes (PMID 25325195)
- Arsenic affects DNA methylation on cytosine within a CG sequence, in Blood Cells (PMID 32603190, 37392895)
- Arsenic affects DNA methylation on cytosine within a CG sequence, in Dura Mater (PMID 39425535)
- Arsenic results in increased DNA methylation on cytosine within a CG sequence, in Leukocytes, Mononuclear (PMID 29247444)
- [Estradiol co-treated with [sodium arsenite results in increased abundance of Arsenic]] affects DNA methylation on cytosine within a CG sequence, in Prostate, Epithelial Cells, Cell Line, Transformed (PMID 35747940)
- [[Estradiol co-treated with [sodium arsenite results in increased abundance of Arsenic]] affects DNA methylation on cytosine within a CG sequence] which results in increased methylation of MBD4 promoter, in Prostate, Epithelial Cells, Cell Line, Transformed (PMID 35747940)
- [sodium arsenite results in increased abundance of Arsenic] which affects DNA methylation on cytosine within a CG sequence, in Prostate, Epithelial Cells, Cell Line, Transformed (PMID 35747940)
- [[sodium arsenite results in increased abundance of Arsenic] which affects DNA methylation on cytosine within a CG sequence] which results in increased methylation of MBD4 promoter, in Prostate, Epithelial Cells, Cell Line, Transformed (PMID 35747940)
- [2,2',4,4'-tetrabromodiphenyl ether co-treated with [sodium arsenite results in increased abundance of Arsenic]] results in increased DNA modification, in Liver, Cell Line, Transformed (PMID 39922519)
- [[2,2',4,4'-tetrabromodiphenyl ether co-treated with [sodium arsenite results in increased abundance of Arsenic]] results in increased DNA modification] which results in increased abundance of 8-Hydroxy-2'-Deoxyguanosine, in Liver, Cell Line, Transformed (PMID 39922519)
- [[2,2',4,4'-tetrabromodiphenyl ether co-treated with [sodium arsenite results in increased abundance of Arsenic]] results in increased DNA modification] which results in increased abundance of 8-nitroguanine, in Liver, Cell Line, Transformed (PMID 39922519)
- 2,2',4,4'-tetrabromodiphenyl ether promotes the reaction [[[sodium arsenite results in increased abundance of Arsenic] which results in increased DNA modification] which results in increased abundance of pyrimido(1,2-a)purin-10(3H)-one], in Liver, Cell Line, Transformed (PMID 39922519)
- APOBEC3B protein affects the reaction [Arsenic results in increased DNA modification], in A549 Cells (PMID 34998823)
- Arsenic results in increased DNA modification, in Lymphocytes, Cell Line (PMID 35490796)
- Arsenic results in increased DNA modification, in A549 Cells (PMID 34998823)
- [Arsenic results in increased DNA modification] which results in increased abundance of 8-Hydroxy-2'-Deoxyguanosine, in Lymphocytes, Cell Line (PMID 35490796)
- [Arsenic results in increased DNA modification] which results in increased abundance of 8-nitroguanine, in Lymphocytes, Cell Line (PMID 35490796)
- [arsenic trichloride results in increased abundance of Arsenic] which results in increased DNA modification, in Liver, Cell Line, Tumor (PMID 35809665)
- [[arsenic trichloride results in increased abundance of Arsenic] which results in increased DNA modification] which results in increased abundance of 8-Hydroxy-2'-Deoxyguanosine, in Liver, Cell Line, Tumor (PMID 35809665)
- [Copper co-treated with [arsenic trichloride results in increased abundance of Arsenic]] results in increased DNA modification, in Liver, Cell Line, Tumor (PMID 35809665)
- [[Copper co-treated with [arsenic trichloride results in increased abundance of Arsenic]] results in increased DNA modification] which results in increased abundance of 8-Hydroxy-2'-Deoxyguanosine, in Liver, Cell Line, Tumor (PMID 35809665)
- Folic Acid inhibits the reaction [[Arsenic results in increased DNA modification] which results in increased abundance of 8-Hydroxy-2'-Deoxyguanosine], in Lymphocytes, Cell Line (PMID 35490796)
- Folic Acid inhibits the reaction [[Arsenic results in increased DNA modification] which results in increased abundance of 8-nitroguanine], in Lymphocytes, Cell Line (PMID 35490796)
- S-Adenosylmethionine inhibits the reaction [[Arsenic results in increased DNA modification] which results in increased abundance of 8-Hydroxy-2'-Deoxyguanosine], in Lymphocytes, Cell Line (PMID 35490796)
- S-Adenosylmethionine inhibits the reaction [[Arsenic results in increased DNA modification] which results in increased abundance of 8-nitroguanine], in Lymphocytes, Cell Line (PMID 35490796)
- [sodium arsenite results in increased abundance of Arsenic] promotes the reaction [[2,2',4,4'-tetrabromodiphenyl ether results in increased DNA modification] which results in increased abundance of pyrimido(1,2-a)purin-10(3H)-one], in Liver, Cell Line, Transformed (PMID 39922519)
- [sodium arsenite results in increased abundance of Arsenic] which results in increased DNA modification, in Liver, Cell Line, Transformed (PMID 39922519)
- [[sodium arsenite results in increased abundance of Arsenic] which results in increased DNA modification] which results in increased abundance of pyrimido(1,2-a)purin-10(3H)-one, in Liver, Cell Line, Transformed (PMID 39922519)
- Arsenic results in decreased DNA repair, in Blood (PMID 17450239)
- Arsenic results in decreased DNA repair, in Lymphocytes (PMID 16882524)
- [sodium arsenite results in increased abundance of Arsenic] inhibits the reaction [Tetradecanoylphorbol Acetate results in increased DNA transport], in Neutrophils, Extracellular Fluid (PMID 33063558)
- Arsenic affects epigenetic regulation of gene expression, in Fetal Blood, Chromosomes, Human (PMID 38030093)
- 2-(4-morpholinyl)-8-phenyl-4H-1-benzopyran-4-one inhibits the reaction [[sodium arsenite results in increased abundance of Arsenic] which results in increased epithelial to mesenchymal transition], in Prostate, Cell Line, Tumor (PMID 39818140)
- [sodium arsenite results in increased abundance of Arsenic] which results in increased epithelial to mesenchymal transition, in Bronchi, Epithelial Cells, Cell Line (PMID 32645460)
- [sodium arsenite results in increased abundance of Arsenic] which results in increased epithelial to mesenchymal transition, in Urothelium, Epithelial Cells, Cell Line, Transformed (PMID 33396024)
- [sodium arsenite results in increased abundance of Arsenic] which results in increased epithelial to mesenchymal transition, in Prostate, Cell Line, Tumor (PMID 39818140)
- Arsenic inhibits the reaction [Hemin results in increased erythrocyte differentiation], in K562 Cells (PMID 33149232)
- Arsenic affects estrogen secretion, in Granulosa Cells, Cells, Cultured (PMID 36068745)
- [Arsenic affects estrogen secretion] which results in decreased secretion of Estradiol, in Granulosa Cells, Cells, Cultured, Extracellular Fluid (PMID 36068745)
- [Benzene co-treated with Benzo(a)pyrene co-treated with Arsenic co-treated with Nickel co-treated with Lead co-treated with Cadmium co-treated with Vehicle Emissions] results in increased extracellular vesicle, in Skin, Epidermis (PMID 34044057)
- [sodium arsenite results in increased abundance of Arsenic] which results in decreased fat cell differentiation, in Umbilical Cord, Mesenchymal Stem Cells, Cells, Cultured (PMID 36989998)
- 3-(indol-3-yl)propionic acid inhibits the reaction [[[Copper co-treated with [arsenic trichloride results in increased abundance of Arsenic]] affects mitotic cell cycle process] which results in decreased G0 to G1 transition], in Liver, Cell Line, Tumor (PMID 35809665)
- [Arsenic affects mitotic cell cycle] which results in increased G0 to G1 transition, in Stomach, Cell Line, Tumor (PMID 31822296)
- [[arsenic trichloride results in increased abundance of Arsenic] which affects mitotic cell cycle process] which results in decreased G0 to G1 transition, in Liver, Cell Line, Tumor (PMID 35809665)
- [[Copper co-treated with [arsenic trichloride results in increased abundance of Arsenic]] affects mitotic cell cycle process] which results in decreased G0 to G1 transition, in Liver, Cell Line, Tumor (PMID 35809665)
- 3-(indol-3-yl)propionic acid inhibits the reaction [[[Copper co-treated with [arsenic trichloride results in increased abundance of Arsenic]] affects mitotic cell cycle process] which results in increased G2/M transition of mitotic cell cycle], in Liver, Cell Line, Tumor (PMID 35809665)
- [[arsenic trichloride results in increased abundance of Arsenic] which affects mitotic cell cycle process] which results in decreased G2/M transition of mitotic cell cycle, in Liver, Cell Line, Tumor (PMID 35809665)
- [[ATF3 protein affects the susceptibility to Arsenic] which affects mitotic cell cycle process] which affects G2/M transition of mitotic cell cycle, in Lung, Epithelial Cells, Cell Line, Transformed (PMID 34364923)
- [[Copper co-treated with [arsenic trichloride results in increased abundance of Arsenic]] affects mitotic cell cycle process] which results in increased G2/M transition of mitotic cell cycle, in Liver, Cell Line, Tumor (PMID 35809665)
- [[sodium arsenite results in increased abundance of Arsenic] which affects mitotic cell cycle process] which results in increased G2/M transition of mitotic cell cycle, in HaCaT Cells (PMID 36162444)
- [[sodium arsenite results in increased abundance of Arsenic] which affects mitotic cell cycle process] which results in increased G2/M transition of mitotic cell cycle, in Keratinocytes, Cell Line, Transformed (PMID 36162444)
- [Zinc Acetate results in increased abundance of Zinc] inhibits the reaction [[[sodium arsenite results in increased abundance of Arsenic] which affects mitotic cell cycle process] which results in increased G2/M transition of mitotic cell cycle], in HaCaT Cells (PMID 36162444)
- [Zinc Acetate results in increased abundance of Zinc] inhibits the reaction [[[sodium arsenite results in increased abundance of Arsenic] which affects mitotic cell cycle process] which results in increased G2/M transition of mitotic cell cycle], in Keratinocytes, Cell Line, Transformed (PMID 36162444)
- Arsenic affects gene expression, in Plasma (PMID 17938729)
- Arsenic affects gene expression, in Serum (PMID 18288317)
- Arsenic affects gene expression, in Blood (PMID 18414638, 24936443)
- Arsenic affects gene expression, in Blood Cells (PMID 25759245, 28069514)
- Arsenic affects gene expression, in Placenta (PMID 30819207, 31752878)
- Arsenic results in decreased gene expression, in Blood (PMID 17450239)
- Arsenic results in decreased glomerular filtration, in Kidney (PMID 33603096)
- Arsenic affects glucose homeostasis, in Plasma (PMID 27623387)
- [sodium arsenite results in increased abundance of Arsenic] which results in increased glucose import, in Bronchi, Epithelial Cells, Cell Line, Transformed (PMID 32006662)
- [[sodium arsenite results in increased abundance of Arsenic] which results in increased glucose import] which results in increased import of 2-(N-(7-nitrobenz-2-oxa-1,3-diazol-4-yl)amino)-2-deoxyglucose, in Bronchi, Epithelial Cells, Cell Line, Transformed (PMID 32006662)
- Arsenic affects glucose metabolic process, in Urine (PMID 36509832)
- [Palmitic Acid co-treated with Arsenic] affects glucose metabolic process, in Hep G2 Cells (PMID 33736254)
